Compound: Eriodictyol
KEGG compound C05631

## Properties
  Formula: C15H12O6
  Exact mass: 288.0634
  Mol weight: 288.25

## Reactions
  Naringenin + [Reduced NADPH---hemoprotein reductase] + Oxygen <=> Eriodictyol + [Oxidized NADPH---hemoprotein reductase] + H2O (R02442, EC 1.14.14.81, 1.14.14.82)
  Eriodictyol + 2-Oxoglutarate + Oxygen <=> Luteolin + Succinate + CO2 + H2O (R03590, EC 1.14.20.5)
  Eriodictyol + 2-Oxoglutarate + Oxygen <=> Taxifolin + Succinate + CO2 (R03640, EC 1.14.11.9)
  Luteoforol + NADP+ <=> Eriodictyol + NADPH + H+ (R04901, EC 1.1.1.234)
  Eriodictyol + [Reduced NADPH---hemoprotein reductase] + Oxygen <=> Pentahydroxyflavanone + [Oxidized NADPH---hemoprotein reductase] + H2O (R04902, EC 1.14.14.81)
  Eriodictyol chalcone <=> Eriodictyol (R07991)
  Eriodictyol <=> Homoeriodictyol (R08012)
  Eriodictyol + [Reduced NADPH---hemoprotein reductase] + Oxygen <=> Luteolin + [Oxidized NADPH---hemoprotein reductase] + 2 H2O (R12279, EC 1.14.19.76)
  Luteolin <=> Eriodictyol (R13069)
  Eriodictyol + NADH + H+ <=> 3-Hydroxyphloretin + NAD+ (R13072)

## Pathways
  Flavonoid biosynthesis (map00941)
  Degradation of flavonoids (map00946)
  Metabolic pathways (map01100)
  Biosynthesis of secondary metabolites (map01110)

## Modules
  Flavone degradation, luteolin/apigenin => DHCA/phloretate (M00967)

## Classification
  Lipids > PK  Polyketides > PK12 Flavonoids > PK1214 Flavanones
  Phytochemical compounds > Flavonoids > Flavonoids > Flavanones
  Secondary metabolites in pathway maps [br08011.html] > Biosynthetic pathways and modules of secondary metabolites
  Dietary phytochemicals [br08012.html] > Flavonoids

## Cross-references
  CAS: 552-58-9
  PubChem: 7944
  ChEBI: 28412
  LIPIDMAPS: LMPK12140002
  KNApSAcK: C00000960
  PDB-CCD: ERD[PDBj]
  J-GLOBAL: J139.243C
